Gramicidin
Mus musculus, Comparative Toxicogenomics Database, MeSH D006096

Effects on cell and tissue processes:
- Gramicidin results in decreased positive regulation of membrane potential, in Neural Stem Cells, Cell Line, Tumor (PMID 26436198)
- Gramicidin affects regulation of mitochondrial membrane potential, in Liver, Mitochondria (PMID 17912452)
